Kinetic measurements of one enzymatic reaction
Pseudomonas aeruginosa: dihydropyrimidinase (EC 3.5.2.2), dht (Q9I676). Source: Inhibition of a Putative Dihydropyrimidinase from Pseudomonas aeruginosa PAO1 by Flavonoids and Substrates of Cyclic Amidohydrolases (PMID 25993634).
  forward direction; cofactor Co2+; rate law Michaelis-Menten; recombinant; pH 8, 25 °C; Vmax 4.5e-05 ± 1e-05 mol s^-1 g^-1, concentration(unknown compound) 0.005 to 0.035 mg/ml, Vmax/Km(Phthalimide) 0.045 l g^-1 s^-1, Km(Phthalimide) 0.001 ± 0.0003 M, concentration(Phthalimide) 0 to 0.0008 M
Rattus norvegicus: maleimide hydrolase (EC 3.5.2.16).
  forward direction; pH 6.5, 25 °C; concentration(Phthalimide) 0 to 0.001 M, Km(Phthalimide) 0.0035 M, Vmax 0.001433 mol s^-1 g^-1
Rattus norvegicus: maleimide hydrolase (EC 3.5.2.16). Source: Rat liver imidase (PMID 8388376).
  forward direction; tissue liver; pH 7.5, 30 °C; Km(Phthalimide) 0.0039 M, concentration(Phthalimide) 0 to 0.001 M, Vmax 0.001633 mol s^-1 g^-1
  forward direction; tissue liver; pH 8.5, 25 °C; concentration(Phthalimide) 0 to 0.001 M, Vmax 0.001283 mol s^-1 g^-1, Km(Phthalimide) 0.0023 M

Reaction: H2O + Phthalimide <-> Phthalamic acid (SABIO-RK)